A KEGG ortholog group

Functional classification
KEGG Orthology (KO) > Brite Hierarchies > Protein families: genetic information processing > Transcription factors
Transcription factors > Eukaryotic type > beta-Scaffold factors with minor groove contacts > SAND domain-containing proteins

Name of this ortholog: nuclear body protein Sp140
KEGG ortholog K24504
Symbol: SP140

Genes in model organisms
Homo sapiens (human): SP140, SP140L
Mus musculus (house mouse): Sp140
Rattus norvegicus (rat): Sp140
Danio rerio (zebrafish): sp100.4, sp100.3, sp100.1

References
Bloch DB et al. Identification and characterization of a leukocyte-specific component of the nuclear body. J Biol Chem 271:29198-204 (1996) PMID:8910577
